Caption: The Rho/ROCK signaling pathway. Rho is kept in the inactive GDP-bound state (yellow/blue complex) by sequestration with Guanine nucleotide Dissociation inhibitors (GDIs; green comples) and the activity of GTPase activating proteins (GAPs). Rho can be activated through Guanine Exchange Factors (GEFs), enabling the exchange of GDP for GTP. Rho-GTP (orange/blue complex) can then activate ROCK (blue/red complex) by binding to the Rho binding domain. Active ROCK can then phosphorylate multiple downstream effectors eliciting changes in actin membrane stabilisation, growth cone collapse and increased cell adhesion, which in astrocytes results in glial scar formation. Arrows indicate activation events, whereas blunted lines indicate inhibitory effects.
Paper: Modulating Astrocyte Transition after Stroke to Promote Brain Rescue and Functional Recovery: Emerging Targets Include Rho Kinase. Hima Charika S. Abeysinghe, et al. Int J Mol Sci. 2016 Mar;17(3):288. PMC4813152, F4
Pathway figure: Rho/ROCK signaling pathway
